MNXR180944: ureidoglycine aminohydrolase

Reaction: Ureidoglycine (MNXM722405) + H2O (WATER) = NH4(+) (MNXM729302) + (S)-ureidoglycolate (MNXM733673)
Not balanced or not checked.
Compounds:
- Ureidoglycine (MNXM722405; seedM:cpd30614)
- H2O (WATER; mnx:WATER), H2O, charge 0, SMILES [H]O[H]
- NH4(+) (MNXM729302; chebi:28938), H4N, charge 1, SMILES [H][N+]([H])([H])[H]
- (S)-ureidoglycolate (MNXM733673; chebi:57296), C3H5N2O4, charge -1, SMILES NC(=O)N[C@@H](O)C(=O)[O-]

The same reaction in each source database:
- ModelSEED rxn35446 (ureidoglycine aminohydrolase; R_UGAH): H2O + H+ + Ureidoglycine = NH3 + Ureidoglycolate
